# Octadecanoid derivatives

SwissLipids class SLM:000501335.
Parent class: Fatty acyls and derivatives
ChEBI: CHEBI:36326
Subclasses: Hydroxyoctadecadienoates; Hydroperoxyoctadecadienoates
Lipid structures in the class: 7